Text mining of the figure suggests these Homo sapiens genes: GSK3B, RHEB, IRS1
Text mining of the figure suggests these Mus musculus genes: Gsk3b, Rheb, Irs1

Caption: Diagram summarizing the Rheb-mTOR signaling pathway and findings presented in this study.
Paper: Activating the translational repressor 4E-BP or reducing S6K-GSK3β activity prevents accelerated axon growth induced by hyperactive mTOR in vivo. Xuan Gong, et al. Hum Mol Genet. 2015 Oct 15;24(20):5746-5758. PMC4581604, F9
Pathway figure: Diagram summarizing the Rheb-mTOR signaling pathway and findings presented in this study
